MNXR120967: F-actin monooxygenase

Reaction: an [F-actin]-L-methionine47 (MNXM167005) + H(+) (MNXM1) + O2 (MNXM735438) + NADPH (MNXM738702) = NADP(+) (MNXM5) + L-methionine (R)-S-oxide residue (MNXM731287) + H2O (WATER)
Mass and charge balanced.
Compounds:
- an [F-actin]-L-methionine47 (MNXM167005; metacycM:F-actin-L-methionine-47), C5H9NOS*2, charge 0, SMILES [*]N[C@@H](CCSC)C([*])=O
- H(+) (MNXM1; mnx:PROTON), H, charge 1, SMILES [H+]
- O2 (MNXM735438; chebi:15379), O2, charge 0, SMILES O=O
- NADPH (MNXM738702; chebi:57783), C21H26N7O17P3, charge -4, SMILES NC(=O)C1=CN([C@@H]2O[C@H](COP(=O)([O-])OP(=O)([O-])OC[C@H]3O[C@@H](N4C=NC5=C4N=CN=C5N)[C@H](OP(=O)([O-])[O-])[C@@H]3O)[C@@H](O)[C@H]2O)C=CC1
- NADP(+) (MNXM5; chebi:58349), C21H25N7O17P3, charge -3, SMILES NC(=O)C1=CC=C[N+]([C@@H]2O[C@H](COP(=O)([O-])OP(=O)([O-])OC[C@H]3O[C@@H](N4C=NC5=C4N=CN=C5N)[C@H](OP(=O)([O-])[O-])[C@@H]3O)[C@@H](O)[C@H]2O)=C1
- L-methionine (R)-S-oxide residue (MNXM731287; chebi:45764), C5H9NO2S*2, charge 0, SMILES [*]N[C@@H](CC[S@@](C)=O)C([*])=O
- H2O (WATER; mnx:WATER), H2O, charge 0, SMILES [H]O[H]
EC numbers: 1.14.13.225 (F-actin monooxygenase)

The same reaction in each source database:
- MetaCyc RXN-17513: an [F-actin]-L-methionine47 + NADPH + dioxygen + H+ = an [F-actin]-L-methionine47-(R)-S-oxide + NADP+ + H2O
